Reaction: CTP + Choline phosphate <-> Diphosphate + CDPcholine (SABIO-RK)

Lemna paucicostata: N-methylphosphoethanolamine cytidylyltransferase (EC 2.7.7.57). Source: Enzymes of phosphatidylcholine synthesis in lemna, soybean, and carrot (PMID 16666464).
  Choline phosphate + CTP => Diphosphate + CDPcholine; cofactor Mg2+; pH 6.4, 30 °C; Vmax 2.306e-13 mol/s, Km(Choline phosphate) 0.0021 M, concentration(Mg2+) 0.01 M, concentration(CTP) 0.002 M
Pisum sativum: choline-phosphate cytidylyltransferase (EC 2.7.7.15), P93470. Source: The control of CTP:choline-phosphate cytidylyltransferase activity in pea (Pisum sativum L.) (PMID 3030288).
  Choline phosphate + CTP => Diphosphate + CDPcholine; tissue stem; pH 7.5, 25 °C; concentration(CTP) 0.001 M, concentration(Choline phosphate) 0 to 0.003 M, Vmax 7.667e-08 ± 7.667e-09 M s^-1, Km(Choline phosphate) 0.00152 ± 0.00026 M
  Choline phosphate + CTP => Diphosphate + CDPcholine; tissue stem; inhibited by CMP; rate law Uncompetitive inhibition; pH 7.5, 25 °C; concentration(CTP) 0.001 M, Km(Choline phosphate) 0.00038 ± 0.00035 M, concentration(Choline phosphate) 0 to 0.003 M, Vmax 7.5e-09 ± 1.167e-09 M s^-1, concentration(CMP) 0.0002 M
  CTP + Choline phosphate => Diphosphate + CDPcholine; tissue stem; inhibited by ATP; rate law Uncompetitive inhibition; pH 7.5, 25 °C; concentration(Choline phosphate) 0 to 0.003 M, Km(Choline phosphate) 0.0005 ± 0.00013 M, concentration(ATP) 0.0015 M, concentration(CTP) 0.001 M, Vmax 1.75e-08 ± 1.5e-09 M s^-1
  Choline phosphate + CTP => CDPcholine + Diphosphate; tissue stem; pH 7.5, 25 °C; concentration(CTP) 0.001 M, Km(Choline phosphate) 0.00297 ± 0.00058 M, concentration(Choline phosphate) 0 to 0.003 M, Vmax 6.9e-08 ± 1.517e-08 M s^-1
  Choline phosphate + CTP => CDPcholine + Diphosphate; tissue stem; inhibited by CMP; rate law Uncompetitive inhibition; pH 7.5, 25 °C; Vmax 7.333e-09 ± 1.317e-08 M s^-1, Km(Choline phosphate) 0.00081 ± 0.00012 M, concentration(CMP) 0.0002 M, concentration(Choline phosphate) 0 to 0.003 M, concentration(CTP) 0.001 M
  CTP + Choline phosphate => CDPcholine + Diphosphate; tissue stem; inhibited by ATP; rate law Uncompetitive inhibition; pH 7.5, 25 °C; concentration(CTP) 0.001 M, concentration(ATP) 0.0015 M, Vmax 5e-09 ± 5e-10 M s^-1, concentration(Choline phosphate) 0 to 0.003 M, Km(Choline phosphate) 0.00042 ± 0.0001 M
  Choline phosphate + CTP => Diphosphate + CDPcholine; tissue stem; pH 7.5, 25 °C; concentration(Choline phosphate) 0.003 M, Vmax 4.667e-08 ± 8e-09 M s^-1, concentration(CTP) 0 to 0.001 M, Km(CTP) 0.00036 ± 9e-05 M
  CTP + Choline phosphate => Diphosphate + CDPcholine; tissue stem; inhibited by CMP; rate law Competitive inhibition; pH 7.5, 25 °C; concentration(Choline phosphate) 0.003 M, Km(CTP) 0.00292 ± 0.001 M, concentration(CTP) 0 to 0.001 M, concentration(CMP) 0.0002 M, Vmax 3.9e-08 ± 1.083e-08 M s^-1
  CTP + Choline phosphate => Diphosphate + CDPcholine; tissue stem; inhibited by ATP; rate law Mixed inhibition; pH 7.5, 25 °C; concentration(CTP) 0 to 0.001 M, concentration(ATP) 0.0015 M, Km(CTP) 0.00122 ± 0.0006 M, Vmax 1.167e-08 ± 3.167e-09 M s^-1, concentration(Choline phosphate) 0.003 M
  CTP + Choline phosphate => Diphosphate + CDPcholine; tissue stem; inhibited by CMP; concentration(CTP) 0.001 M, IC50(CMP) 0.0002 M, concentration(Choline phosphate) 0.003 M
Rattus norvegicus: choline-phosphate cytidylyltransferase (EC 2.7.7.15).
  Diphosphate + CDPcholine => CTP + Choline phosphate; rate law Michaelis-Menten; pH 7.4, 37 °C; concentration(Phosphatidylglycerol) 0.00025 M, concentration(Mg2+) 0.006 M, concentration(Diphosphate) 0 to 0.0015 M, Vmax 1.25e-07 mol s^-1 g^-1, concentration(CDPcholine) 0.001 M, Km(Diphosphate) 0.00097 ± 0.00014 M
Rattus norvegicus: choline-phosphate cytidylyltransferase (EC 2.7.7.15). Source: The role of phosphatidylglycerol in the activation of CTP:phosphocholine cytidylyltransferase from rat lung (PMID 209024).
  CTP + Choline phosphate => CDPcholine + Diphosphate; tissue lung; rate law Michaelis-Menten; pH 7.4, 37 °C; concentration(CTP) 0.004 M, concentration(Choline phosphate) 0 to 0.0016 M, Vmax 3e-07 mol s^-1 g^-1, Km(Choline phosphate) 0.00025 M
  Choline phosphate + CTP => CDPcholine + Diphosphate; tissue lung; rate law Michaelis-Menten; pH 7.4, 37 °C; Km(CTP) 0.00084 ± 5e-05 M, Vmax 3e-07 mol s^-1 g^-1, concentration(Choline phosphate) 0.0016 M, concentration(CTP) 0 to 0.004 M
  CDPcholine + Diphosphate => Choline phosphate + CTP; tissue lung; cofactor Mg2+; rate law Michaelis-Menten; pH 7.4, 37 °C; Km(CDPcholine) 0.00041 ± 5e-05 M, Vmax 4.333e-07 mol s^-1 g^-1, concentration(Diphosphate) 0.0015 M, concentration(CDPcholine) 0 to 0.001 M, concentration(Mg2+) 0.006 M
  CDPcholine + Diphosphate => Choline phosphate + CTP; tissue lung; cofactor Mg2+; rate law Michaelis-Menten; pH 7.4, 37 °C; concentration(Diphosphate) 0 to 0.0015 M, concentration(Mg2+) 0.006 M, Km(Diphosphate) 0.00091 M, concentration(CDPcholine) 0.001 M, Vmax 4.333e-07 mol s^-1 g^-1
  CTP + Choline phosphate => CDPcholine + Diphosphate; tissue lung; activated by Phosphatidylglycerol; rate law Michaelis-Menten; pH 7.4, 37 °C; concentration(Phosphatidylglycerol) 0.00025 M, concentration(Choline phosphate) 0 to 0.0016 M, Vmax 1.017e-07 mol s^-1 g^-1, Km(Choline phosphate) 0.00024 M, concentration(CTP) 0.004 M
  Choline phosphate + CTP => Diphosphate + CDPcholine; tissue lung; activated by Phosphatidylglycerol; rate law Michaelis-Menten; pH 7.4, 37 °C; Vmax 1.017e-07 mol s^-1 g^-1, concentration(Phosphatidylglycerol) 0.00025 M, Km(CTP) 0.0014 ± 0.00014 M, concentration(CTP) 0 to 0.004 M, concentration(Choline phosphate) 0.0016 M
  CDPcholine + Diphosphate => CTP + Choline phosphate; tissue lung; activated by Phosphatidylglycerol; cofactor Mg2+; rate law Michaelis-Menten; pH 7.4, 37 °C; concentration(CDPcholine) 0 to 0.001 M, concentration(Diphosphate) 0.0015 M, Km(CDPcholine) 0.00037 ± 4e-05 M, concentration(Phosphatidylglycerol) 0.00025 M, Vmax 1.25e-07 mol s^-1 g^-1, concentration(Mg2+) 0.006 M
  CDPcholine + Diphosphate => CTP + Choline phosphate; tissue lung; activated by Phosphatidylglycerol; cofactor Mg2+; rate law Activation; pH 7.4, 37 °C; concentration(Mg2+) 0.006 M, concentration(CDPcholine) 0.001 M, concentration(Diphosphate) 0.0015 M, Activation constant(Phosphatidylglycerol) 3e-05 M
  CTP + Choline phosphate => CDPcholine + Diphosphate; tissue lung; activated by Phosphatidylglycerol; rate law Activation; pH 7.4, 37 °C; concentration(Choline phosphate) 0.0016 M, concentration(CTP) 0.004 M, Activation constant(Phosphatidylglycerol) 2.9e-05 M
  CDPcholine + Diphosphate => Choline phosphate + CTP; tissue lung; activated by Phosphatidylglycerol; cofactor Mg2+; rate law Activation; pH 7.4, 37 °C; concentration(CDPcholine) 0.001 M, Activation constant(Phosphatidylglycerol) 8e-05 M, concentration(Mg2+) 0.006 M, concentration(Diphosphate) 0.0015 M
  Diphosphate + CDPcholine => CTP + Choline phosphate; tissue lung; activated by Dipalmitoyl phosphatidylglycerol; cofactor Mg2+; rate law Activation; pH 7.4, 37 °C; concentration(CDPcholine) 0.001 M, Activation constant(Dipalmitoyl phosphatidylglycerol) 0.00156 M, concentration(Mg2+) 0.006 M, concentration(Diphosphate) 0.0015 M
  Diphosphate + CDPcholine => CTP + Choline phosphate; tissue lung; activated by Dioleoyl phosphatidylglycerol; cofactor Mg2+; rate law Activation; pH 7.4, 37 °C; Activation constant(Dioleoyl phosphatidylglycerol) 0.00028 M, concentration(Diphosphate) 0.0015 M, concentration(CDPcholine) 0.001 M, concentration(Mg2+) 0.006 M
  Diphosphate + CDPcholine => Choline phosphate + CTP; tissue lung; activated by Phosphatidylglycerol; cofactor Mg2+; rate law Activation; pH 7.4, 37 °C; concentration(Mg2+) 0.006 M, concentration(Diphosphate) 0.0015 M, concentration(CDPcholine) 0.001 M, Activation constant(Phosphatidylglycerol) 3e-05 M
Secale cereale: choline-phosphate cytidylyltransferase (EC 2.7.7.15). Source: The regulation of phosphatidylcholine biosynthesis in rye (Secale cereale) roots. Stimulation of the nucleotide pathway by low temperature (PMID 3036101).
  Choline phosphate + CTP => Diphosphate + CDPcholine; tissue root; concentration(CTP) 0.005 M, specific enz. activity 2.444e-12 ± 4.444e-13 mol s^-1 g^-1, concentration(Choline phosphate) 0.004 M
  CTP + Choline phosphate => CDPcholine + Diphosphate; tissue root; concentration(Choline phosphate) 0.004 M, specific enz. activity 1.497e-11 ± 1.444e-12 mol s^-1 g^-1, concentration(CTP) 0.005 M
  Choline phosphate + CTP => Diphosphate + CDPcholine; tissue root; concentration(Choline phosphate) 0.004 M, specific enz. activity 1.028e-12 ± 8.333e-14 mol s^-1 g^-1, concentration(CTP) 0.005 M
  CTP + Choline phosphate => CDPcholine + Diphosphate; tissue root; concentration(Choline phosphate) 0.004 M, concentration(CTP) 0.005 M, specific enz. activity 9.722e-13 ± 8.333e-14 mol s^-1 g^-1
  CTP + Choline phosphate => CDPcholine + Diphosphate; tissue root; concentration(CTP) 0.005 M, concentration(Choline phosphate) 0.004 M, specific enz. activity 1.306e-12 ± 1.944e-13 mol s^-1 g^-1
  Choline phosphate + CTP => CDPcholine + Diphosphate; tissue root; concentration(Choline phosphate) 0.004 M, concentration(CTP) 0.005 M, specific enz. activity 5.833e-12 ± 3.056e-13 mol s^-1 g^-1
  CTP + Choline phosphate => CDPcholine + Diphosphate; tissue root; concentration(Choline phosphate) 0.004 M, concentration(CTP) 0.005 M, specific enz. activity 8.889e-13 ± 8.333e-14 mol s^-1 g^-1
  CTP + Choline phosphate => CDPcholine + Diphosphate; tissue root; concentration(Choline phosphate) 0.004 M, concentration(CTP) 0.005 M, specific enz. activity 8.611e-13 ± 1.111e-13 mol s^-1 g^-1